Left side:
- N(tele)-methyl-trans-urocanate [Nτ-methyl-trans-urocanate]: CHEBI:192561; formula C7H7N2O2, charge -1; SMILES Cn1cnc(/C=C/C(=O)[O-])c1
- H2O [water]: CHEBI:15377; formula H2O, charge 0; SMILES O
Right side:
- 3-methylimidazol-4-one-5-propanoate [3-(1-methyl-5-oxo-4,5-dihydro-1H-imidazol-4-yl)propanoate(1−)]: CHEBI:233517; formula C7H9N2O3, charge -1; SMILES CN1C=NC(CCC(=O)[O-])C1=O
Reaction SMILES (left to right): CN1C=NC(/C=C/C(=O)[O-])=C1.[H]O[H]>>CN1C=NC(CCC(=O)[O-])C1=O
Status: approved, chemically balanced.

Enzymes curated in Swiss-Prot (1 proteins, 1 organisms):
- Crassaminicella thermophila: FQB35_01055, N(tele)-methylurocanate hydratase (A0A5C0SBK3; physiological direction left-to-right; experimental; PMID:35758414)

Literature: PMID:35758414

These participants make up RHEA:83947: N(tele)-methyl-trans-urocanate + H2O = 3-methylimidazol-4-one-5-propanoate
